Left side:
- a 1,2-diacylglycerol [1,2-diglyceride]: CHEBI:49172; formula C5H6O5R2, charge 0; SMILES [1*]C(=O)OCC(CO)OC([2*])=O
- H2O [water]: CHEBI:15377; formula H2O, charge 0; SMILES O
Right side:
- a 2-acylglycerol [2-monoglyceride]: CHEBI:17389; formula C4H7O4R, charge 0; SMILES [1*]C(=O)OC(CO)CO
- a fatty acid [fatty acid anion]: CHEBI:28868; formula CO2R, charge -1; SMILES *C(=O)[O-]
- H(+) [hydron]: CHEBI:15378; formula H, charge 1; SMILES [H+]
Reaction SMILES (left to right): [1*]C(=O)OCC(CO)OC([2*])=O.[H]O[H]>>[1*]C(=O)OC(CO)CO.*C(=O)[O-].[H+]
Status: approved, chemically balanced.

These participants make up RHEA:78015: a 1,2-diacylglycerol + H2O = a 2-acylglycerol + a fatty acid + H(+)
Specific form of: a 1,2-diacylglycerol + H2O = a 2-acylglycerol + a carboxylate + H(+) (RHEA:34359)
General form of 1 reaction(s):
- a 1,2-diacyl-sn-glycerol + H2O = a 2-acylglycerol + a fatty acid + H(+) (RHEA:33275)
